MIR205 (microRNA 205)
Signalling relations curated in SPIKE. Organism: Homo sapiens.

Downstream: MIR205 inhibits (-) MED1. Luciferase activity assay [Mouillet 2010, PMID 20065103]
Downstream: MIR205 inhibits (-) INPPL1 [Yu 2008, PMID 19033458]
Downstream: MIR205 inhibits (-) ERBB3. Luciferase activity assay [Iorio 2009, PMID 19276373] [Wu 2009, PMID 19238171]
Downstream: MIR205 inhibits (-) VEGFA. ELISA [Wu 2009, PMID 19238171] [Ye 2008, PMID 18320040]
Downstream: MIR205 inhibits (-) ZEB1. activity assay [Gregory 2008, PMID 18376396]
Downstream: MIR205 inhibits (-) PRKCE. Immunostaining [Gandellini 2009, PMID 19244118]
Downstream: MIR205 inhibits (-) ZEB2. activity assay [Gregory 2008, PMID 18376396]